EC 2.6.1.107: beta-methylphenylalanine transaminase

Reaction catalysed:
- (3S)-3-methyl-L-phenylalanine + 2-oxoglutarate = (3S)-2-oxo-3-phenylbutanoate + L-glutamate
Comments:
- Isolated from the bacterium Streptomyces hygroscopicus NRRL3085.
- It is involved in the biosynthesis of the glycopeptide antibiotic mannopeptimycin.
Class: Transferases (EC 2.-.-.-) > Transferring nitrogenous groups (EC 2.6.-.-) > Transaminases (EC 2.6.1.-)
Rhea reactions: (3S)-3-methyl-L-phenylalanine + 2-oxoglutarate = (3S)-2-oxo-3-phenylbutanoate + L-glutamate (RHEA:39911)
Cofactors recorded on its proteins: pyridoxal 5'-phosphate (1)
Pathways recorded on its proteins:
- Amino-acid biosynthesis; L-phenylalanine biosynthesis; L-phenylalanine from phenylpyruvate (ArAT route) (1)
- Amino-acid biosynthesis; L-tyrosine biosynthesis; L-tyrosine from (4-hydroxyphenyl)pyruvate (1)

Swiss-Prot proteins (1 in 1 organisms):
- Escherichia coli (strain K12): tyrB (P04693)
